MNXR171861: reaction in the MetaNetX namespace

Reaction: FADH2 (MNXM1105762) + H(+) (MNXM1) + (+)-malbrancheamide D (MNXM748158) = FAD (MNXM1364149) + bromide (MNXM740736) + (+)-malbrancheamide B (MNXM748066)
Mass and charge balanced.

The same reaction in each source database:
- Rhea 62728: (+)-malbrancheamide B + bromide + FADH2 + O2 = (+)-malbrancheamide D + FAD + 2 H2O
